N'-((3Z)-1-(1-hexyl)-2-oxo-1,2-dihydro-3H-indol-3-ylidene)benzohydrazide
Mus musculus, Comparative Toxicogenomics Database, MeSH C550670

Interactions in context:
- CNR2 protein results in increased susceptibility to N'-((3Z)-1-(1-hexyl)-2-oxo-1,2-dihydro-3H-indol-3-ylidene)benzohydrazide (PMID 20522703)

Effects on cell and tissue processes:
- CNR2 protein affects the reaction [N'-((3Z)-1-(1-hexyl)-2-oxo-1,2-dihydro-3H-indol-3-ylidene)benzohydrazide results in decreased behavioral response to chemical pain], in Foot (PMID 20522703)
- N'-((3Z)-1-(1-hexyl)-2-oxo-1,2-dihydro-3H-indol-3-ylidene)benzohydrazide results in decreased behavioral response to chemical pain, in Foot (PMID 20522703)
